hsa-miR-542-3p
Organism: Homo sapiens
Identifier: MIMAT0003389

Regulation collected from pathway and interaction resources:
- CEBPB (CCAAT/enhancer-binding protein beta) induces transcription of hsa-miR-542-3p [TransmiR; PMID 26272182]
- POU2F1 (POU domain, class 2, transcription factor 1) induces transcription of hsa-miR-542-3p [TransmiR; PMID 26272182]